A mathematical model

Component vm
  values: v_m = -70.0328 voltage units, C_m = 27 capacitance units, I_clamp = 10 current units
  I_stim = {0 if time <= 18000; I_clamp if time > 18000 and time <= 22000; otherwise 0}
  d(v_m)/dtime = (-(I_Na + I_Ca + I_BK - I_stim)) / C_m
Component d_Na
  values: tau_d_Na = 10 time units, d_Na = 0
  d_inf_Na = 1 / (1 + exp((v_m + 7) / (-5)))
  d(d_Na)/dtime = (d_inf_Na - d_Na) / tau_d_Na
Component f_Na
  values: tau_f_Na = 110 time units, f_Na = 0.9998
  f_inf_Na = 1 / (1 + exp((v_m + 37.4) / 4))
  d(f_Na)/dtime = (f_inf_Na - f_Na) / tau_f_Na
Component i_Na
  values: E_Na = 80 voltage units, G_Na = 8 conductance units
  I_Na = G_Na * f_Na * d_Na * (v_m - E_Na)
Component d_BK
  d_BK = 1 / (1 + exp(v_m / (-17) - 2 * ln(Ca_c / 0.001)))
Component i_BK
  values: E_K = -72 voltage units, G_max_BK = 1.2 conductance units
  I_BK = G_max_BK * d_BK * (v_m - E_K)
Component i_Ca
  values: E_Ca = -20 voltage units, G_MCa = 4 conductance units, q = 4, k_Ca = 1.4 millimolar
  G_Ca = G_MCa * Ca_c^q / (k_Ca^q + Ca_c^q)
  I_Ca = G_Ca * (v_m - E_Ca)
Component ca
  values: Ca_c = 0.38498 millimolar, Ca_s = 2.46238 millimolar, IP_3 = 0.4778 millimolar, V_0 = 0.00022 millimolar per time units, V_1 = 0.0002266 per time units, v_m2 = 0.00334 millimolar per time units, n = 1.8, k_2 = 1 millimolar, v_m3 = 0.44 millimolar per time units, w = 4, k_a = 1 millimolar, m = 4, k_r = 2 millimolar, o = 4, k_p = 0.65 millimolar, k_f = 6e-05 per time units, K = 0.00066 per time units, beta = 6.2e-05 millimolar per time units, eta = 0.02021 per time units, v_m4 = 0.00016 millimolar per time units, k_4 = 0.5 millimolar, u = 4, P_MV = 0.032 millimolar per time units, k_v = -60 voltage units, r = 8
  V_in = V_0 + V_1 * IP_3
  V_2 = v_m2 * Ca_c^n / (k_2^n + Ca_c^n)
  V_3 = v_m3 * Ca_c^w / (k_a^w + Ca_c^w) * Ca_s^m / (k_r^m + Ca_s^m) * IP_3^o / (k_p^o + IP_3^o)
  d(IP_3)/dtime = beta - eta * IP_3 - v_m4 * IP_3^u / (k_4^u + IP_3^u) + P_MV * (1 - v_m^r / (k_v^r + v_m^r))
  d(Ca_s)/dtime = V_2 - V_3 - k_f * Ca_s
  d(Ca_c)/dtime = V_in - V_2 + V_3 + k_f * Ca_s - K * Ca_c

This is A Single Cell Mathematical Model of the Ion Currents Underlying Sinoatrial Node Pacemaker Activity (CellML model, repository noroozbabaee/Du_IP3_2013).

Publication: PMID 8869126

This CellML model runs in COR and OpenCell to recreate the published results. The units have been checked and they are consistent.
ABSTRACT: The ionic currents underlying autorhythmicity of the mammalian sinoatrial node and their wider contribution to each phase of the action potential have been investigated in this study using a new single cell mathematical model. The new model provides a review and update of existing formulations of sinoatrial node membrane currents, derived from a wide range of electrophysiological data available in the literature. Simulations of spontaneous activity suggest that the dominant mechanism underlying pacemaker depolarisation is the inward background Na+ current, ib,Na. In contrast to previous models, the decay of the delayed rectifying K+ current, iK, was insignificant during this phase. Despite the presence of a pseudo-outward background current throughout the pacemaker range of potentials (Na-K pump+leak currents), the hyperpolarisation-activated current i(f) was not essential to pacemaker activity. A closer inspection of the current-voltage characteristics of the model revealed that the "instantaneous" time-independent current was inward for holding potentials in the pacemaker range, which rapidly became outward within 2 ms due to the inactivation of the L-type Ca2+ current, iCa,L. This suggests that reports in the literature in which the net background current is outward throughout the pacemaker range of potentials may be exaggerated. The magnitudes of the action potential overshoot and the maximum diastolic potential were determined largely by the reversal potentials of iCa,L and iK respectively. The action potential was sustained by the incomplete deactivation of iCa,L and the Na-Ca exchanger, iNaCa. Despite the incorporation of "square-root" activation by [K]o of all K+ currents, the model was unable to correctly simulate the response to elevated [K]o.
The original paper reference is cited below:
Ion Currents Underlying Sinoatrial Node Pacemaker Activity: A New Single Cell Mathematical Model, Socrates Dokos, Branko Celler, and Nigel Lovell, 1996, Theoretical Journal of Biology , 181, 245-272. PubMed ID: 8869126